Acetaldehyde
Oryctolagus cuniculus, Comparative Toxicogenomics Database, MeSH D000079

Interactions in context:
- Acetaldehyde inhibits the reaction [Zinc binds to MT2 protein] (PMID 16930132)
